RECQL
Organism: Homo sapiens
Identifier: P46063
Protein name: ATP-dependent DNA helicase Q1

Regulation collected from pathway and interaction resources:
1. RPA1 (Replication protein A 70 kDa DNA-binding subunit) activates RECQL [HPRD, SPIKE, Wang; PMID 15096578]
2. RPA1+RPA2+RPA3 complex activates RECQL [SPIKE; PMID 15096578]
3. E2F4 (Transcription factor E2F4) induces transcription of RECQL [DoRothEA-A, HTRI, HTRIdb, PAZAR, DoRothEA confidence A; PMID 11799066]
4. E2F6 (Transcription factor E2F6) induces transcription of RECQL [HTRI, HTRIdb, DoRothEA confidence D; PMID 12909625]
5. hsa-miR-203a-3p targets the mRNA of RECQL [ncRDeathDB; PMID 24854846]
6. Small molecules without a cited paper, each acts on RECQL: 30323, 31703, 4212, 42890, 457193 [CancerDrugsDB]
7. Binding partners, no direction known: KPNA2 [HPRD, Lit-BM-17, SPIKE; PMID 9168958]; KPNA4 [HPRD, Lit-BM-17, SPIKE; PMID 9168958]; PARP1 [DIP, HINT, IntAct; PMID 23396353, 35271311]; RECQL [HINT, HPRD; PMID 12419808, 17227144, 19151156, 25831490, 34751402]

Intercellular roles and location: intracellular